Fyn
Human herpesvirus 8, Phospho.ELM

Substrates and sites (1):
- Q91GT2: Y480 QAATQPTDDLYEEVLFPRN; PMID 12915550
